# RNF38
Organism: Homo sapiens
Identifier: Q9H0F5
Protein name: E3 ubiquitin-protein ligase RNF38

Regulation collected from pathway and interaction resources:
BIRC6+RPS27A complex activates RNF38 [SIGNOR; PMID 34199813]
BIRC6+UBA52 complex activates RNF38 [SIGNOR; PMID 34199813]
BIRC6+UBB complex activates RNF38 [SIGNOR; PMID 34199813]
BIRC6+UBC complex activates RNF38 [SIGNOR; PMID 34199813]
RPS27A+UBE2A complex activates RNF38 [SIGNOR; PMID 34199813]
RPS27A+UBE2B complex activates RNF38 [SIGNOR; PMID 34199813]
RPS27A+UBE2C complex activates RNF38 [SIGNOR; PMID 34199813]
RPS27A+UBE2D1 complex activates RNF38 [SIGNOR; PMID 34199813]
RPS27A+UBE2D2 complex activates RNF38 [SIGNOR; PMID 34199813]
RPS27A+UBE2D3 complex activates RNF38 [SIGNOR; PMID 34199813]
RPS27A+UBE2D4 complex activates RNF38 [SIGNOR; PMID 34199813]
RPS27A+UBE2E1 complex activates RNF38 [SIGNOR; PMID 34199813]
RPS27A+UBE2E2 complex activates RNF38 [SIGNOR; PMID 34199813]
RPS27A+UBE2E3 complex activates RNF38 [SIGNOR; PMID 34199813]
RPS27A+UBE2G1 complex activates RNF38 [SIGNOR; PMID 34199813]
RPS27A+UBE2G2 complex activates RNF38 [SIGNOR; PMID 34199813]
RPS27A+UBE2H complex activates RNF38 [SIGNOR; PMID 34199813]
RPS27A+UBE2I complex activates RNF38 [SIGNOR; PMID 34199813]
RPS27A+UBE2J1 complex activates RNF38 [SIGNOR; PMID 34199813]
RPS27A+UBE2J2 complex activates RNF38 [SIGNOR; PMID 34199813]
RPS27A+UBE2K complex activates RNF38 [SIGNOR; PMID 34199813]
RPS27A+UBE2L3 complex activates RNF38 [SIGNOR; PMID 34199813]
RPS27A+UBE2L5 complex activates RNF38 [SIGNOR; PMID 34199813]
RPS27A+UBE2L6 complex activates RNF38 [SIGNOR; PMID 34199813]
RPS27A+UBE2M complex activates RNF38 [SIGNOR; PMID 34199813]
RPS27A+UBE2N complex activates RNF38 [SIGNOR; PMID 34199813]
RPS27A+UBE2NL complex activates RNF38 [SIGNOR; PMID 34199813]
RPS27A+UBE2Q1 complex activates RNF38 [SIGNOR; PMID 34199813]
RPS27A+UBE2Q2 complex activates RNF38 [SIGNOR; PMID 34199813]
RPS27A+UBE2R2 complex activates RNF38 [SIGNOR; PMID 34199813]
RPS27A+UBE2S complex activates RNF38 [SIGNOR; PMID 34199813]
RPS27A+UBE2T complex activates RNF38 [SIGNOR; PMID 34199813]
RPS27A+UBE2U complex activates RNF38 [SIGNOR; PMID 34199813]
RPS27A+UBE2V1 complex activates RNF38 [SIGNOR; PMID 34199813]
RPS27A+UBE2V2 complex activates RNF38 [SIGNOR; PMID 34199813]
RPS27A+UBE2W complex activates RNF38 [SIGNOR; PMID 34199813]
RPS27A+UBE2Z complex activates RNF38 [SIGNOR; PMID 34199813]
UBA52+UBE2A complex activates RNF38 [SIGNOR; PMID 34199813]
UBA52+UBE2B complex activates RNF38 [SIGNOR; PMID 34199813]
UBA52+UBE2C complex activates RNF38 [SIGNOR; PMID 34199813]
UBA52+UBE2D1 complex activates RNF38 [SIGNOR; PMID 34199813]
UBA52+UBE2D2 complex activates RNF38 [SIGNOR; PMID 34199813]
UBA52+UBE2D3 complex activates RNF38 [SIGNOR; PMID 34199813]
UBA52+UBE2D4 complex activates RNF38 [SIGNOR; PMID 34199813]
UBA52+UBE2E1 complex activates RNF38 [SIGNOR; PMID 34199813]
UBA52+UBE2E2 complex activates RNF38 [SIGNOR; PMID 34199813]
UBA52+UBE2E3 complex activates RNF38 [SIGNOR; PMID 34199813]
UBA52+UBE2G1 complex activates RNF38 [SIGNOR; PMID 34199813]
UBA52+UBE2G2 complex activates RNF38 [SIGNOR; PMID 34199813]
UBA52+UBE2H complex activates RNF38 [SIGNOR; PMID 34199813]
UBA52+UBE2I complex activates RNF38 [SIGNOR; PMID 34199813]
UBA52+UBE2J1 complex activates RNF38 [SIGNOR; PMID 34199813]
UBA52+UBE2J2 complex activates RNF38 [SIGNOR; PMID 34199813]
UBA52+UBE2K complex activates RNF38 [SIGNOR; PMID 34199813]
UBA52+UBE2L3 complex activates RNF38 [SIGNOR; PMID 34199813]
UBA52+UBE2L5 complex activates RNF38 [SIGNOR; PMID 34199813]
UBA52+UBE2L6 complex activates RNF38 [SIGNOR; PMID 34199813]
UBA52+UBE2M complex activates RNF38 [SIGNOR; PMID 34199813]
UBA52+UBE2N complex activates RNF38 [SIGNOR; PMID 34199813]
UBA52+UBE2NL complex activates RNF38 [SIGNOR; PMID 34199813]
UBA52+UBE2Q1 complex activates RNF38 [SIGNOR; PMID 34199813]
UBA52+UBE2Q2 complex activates RNF38 [SIGNOR; PMID 34199813]
UBA52+UBE2R2 complex activates RNF38 [SIGNOR; PMID 34199813]
UBA52+UBE2S complex activates RNF38 [SIGNOR; PMID 34199813]
UBA52+UBE2T complex activates RNF38 [SIGNOR; PMID 34199813]
UBA52+UBE2U complex activates RNF38 [SIGNOR; PMID 34199813]
UBA52+UBE2V1 complex activates RNF38 [SIGNOR; PMID 34199813]
UBA52+UBE2V2 complex activates RNF38 [SIGNOR; PMID 34199813]
UBA52+UBE2W complex activates RNF38 [SIGNOR; PMID 34199813]
UBA52+UBE2Z complex activates RNF38 [SIGNOR; PMID 34199813]
UBB+UBE2A complex activates RNF38 [SIGNOR; PMID 34199813]
UBB+UBE2B complex activates RNF38 [SIGNOR; PMID 34199813]
UBB+UBE2C complex activates RNF38 [SIGNOR; PMID 34199813]
UBB+UBE2D1 complex activates RNF38 [SIGNOR; PMID 34199813]
UBB+UBE2D2 complex activates RNF38 [SIGNOR; PMID 34199813]
UBB+UBE2D3 complex activates RNF38 [SIGNOR; PMID 34199813]
UBB+UBE2D4 complex activates RNF38 [SIGNOR; PMID 34199813]
UBB+UBE2E1 complex activates RNF38 [SIGNOR; PMID 34199813]
UBB+UBE2E2 complex activates RNF38 [SIGNOR; PMID 34199813]
UBB+UBE2E3 complex activates RNF38 [SIGNOR; PMID 34199813]
UBB+UBE2G1 complex activates RNF38 [SIGNOR; PMID 34199813]
UBB+UBE2G2 complex activates RNF38 [SIGNOR; PMID 34199813]
UBB+UBE2H complex activates RNF38 [SIGNOR; PMID 34199813]
UBB+UBE2I complex activates RNF38 [SIGNOR; PMID 34199813]
UBB+UBE2J1 complex activates RNF38 [SIGNOR; PMID 34199813]
UBB+UBE2J2 complex activates RNF38 [SIGNOR; PMID 34199813]
UBB+UBE2K complex activates RNF38 [SIGNOR; PMID 34199813]
UBB+UBE2L3 complex activates RNF38 [SIGNOR; PMID 34199813]
UBB+UBE2L5 complex activates RNF38 [SIGNOR; PMID 34199813]
UBB+UBE2L6 complex activates RNF38 [SIGNOR; PMID 34199813]
UBB+UBE2M complex activates RNF38 [SIGNOR; PMID 34199813]
UBB+UBE2N complex activates RNF38 [SIGNOR; PMID 34199813]
UBB+UBE2NL complex activates RNF38 [SIGNOR; PMID 34199813]
UBB+UBE2Q1 complex activates RNF38 [SIGNOR; PMID 34199813]
UBB+UBE2Q2 complex activates RNF38 [SIGNOR; PMID 34199813]
UBB+UBE2R2 complex activates RNF38 [SIGNOR; PMID 34199813]
UBB+UBE2S complex activates RNF38 [SIGNOR; PMID 34199813]
UBB+UBE2T complex activates RNF38 [SIGNOR; PMID 34199813]
UBB+UBE2U complex activates RNF38 [SIGNOR; PMID 34199813]
UBB+UBE2V1 complex activates RNF38 [SIGNOR; PMID 34199813]
UBB+UBE2V2 complex activates RNF38 [SIGNOR; PMID 34199813]
UBB+UBE2W complex activates RNF38 [SIGNOR; PMID 34199813]
UBB+UBE2Z complex activates RNF38 [SIGNOR; PMID 34199813]
UBC+UBE2A complex activates RNF38 [SIGNOR; PMID 34199813]
UBC+UBE2B complex activates RNF38 [SIGNOR; PMID 34199813]
UBC+UBE2C complex activates RNF38 [SIGNOR; PMID 34199813]
UBC+UBE2D1 complex activates RNF38 [SIGNOR; PMID 34199813]
UBC+UBE2D2 complex activates RNF38 [SIGNOR; PMID 34199813]
UBC+UBE2D3 complex activates RNF38 [SIGNOR; PMID 34199813]
UBC+UBE2D4 complex activates RNF38 [SIGNOR; PMID 34199813]
UBC+UBE2E1 complex activates RNF38 [SIGNOR; PMID 34199813]
UBC+UBE2E2 complex activates RNF38 [SIGNOR; PMID 34199813]
UBC+UBE2E3 complex activates RNF38 [SIGNOR; PMID 34199813]
UBC+UBE2G1 complex activates RNF38 [SIGNOR; PMID 34199813]
UBC+UBE2G2 complex activates RNF38 [SIGNOR; PMID 34199813]
UBC+UBE2H complex activates RNF38 [SIGNOR; PMID 34199813]
UBC+UBE2I complex activates RNF38 [SIGNOR; PMID 34199813]
UBC+UBE2J1 complex activates RNF38 [SIGNOR; PMID 34199813]
UBC+UBE2J2 complex activates RNF38 [SIGNOR; PMID 34199813]
UBC+UBE2K complex activates RNF38 [SIGNOR; PMID 34199813]
UBC+UBE2L3 complex activates RNF38 [SIGNOR; PMID 34199813]
UBC+UBE2L5 complex activates RNF38 [SIGNOR; PMID 34199813]
UBC+UBE2L6 complex activates RNF38 [SIGNOR; PMID 34199813]
UBC+UBE2M complex activates RNF38 [SIGNOR; PMID 34199813]
UBC+UBE2N complex activates RNF38 [SIGNOR; PMID 34199813]
UBC+UBE2NL complex activates RNF38 [SIGNOR; PMID 34199813]
UBC+UBE2Q1 complex activates RNF38 [SIGNOR; PMID 34199813]
UBC+UBE2Q2 complex activates RNF38 [SIGNOR; PMID 34199813]
UBC+UBE2R2 complex activates RNF38 [SIGNOR; PMID 34199813]
UBC+UBE2S complex activates RNF38 [SIGNOR; PMID 34199813]
UBC+UBE2T complex activates RNF38 [SIGNOR; PMID 34199813]
UBC+UBE2U complex activates RNF38 [SIGNOR; PMID 34199813]
UBC+UBE2V1 complex activates RNF38 [SIGNOR; PMID 34199813]
UBC+UBE2V2 complex activates RNF38 [SIGNOR; PMID 34199813]
UBC+UBE2W complex activates RNF38 [SIGNOR; PMID 34199813]
UBC+UBE2Z complex activates RNF38 [SIGNOR; PMID 34199813]
FOXP3 (Forkhead box protein P3) regulates transcription of RNF38 [HTRIdb; PMID 20554955]
Binding partners, no direction known: UBE2D2 [HINT, Lit-BM-17; PMID 23973461, 25801170, 31048496, 19549727]

Intercellular roles and location: intracellular